17 reactions in ModelSEED biochemistry, ordered through shared intermediates.

1. D-glucose-6-phosphate => Phosphate + 2-Deoxyinosose
  D-glucose-6-phosphate phosphate-lyase (2-deoxy-scyllo-inosose-forming), rxn14008; EC 4.2.3.-, 4.2.3.124
2. L-Glutamine + 2-Deoxyinosose <=> 2-Oxoglutaramate + 2-Deoxy-scyllo-inosamine
  L-glutamine:2-deoxy-scyllo-inosose aminotransferase, rxn15844; EC 2.6.1.-, 2.6.1.100
3. NAD + 2-Deoxy-scyllo-inosamine <=> NADH + H+ + 2-Deoxy-3-keto-scyllo-inosamine
  2-deoxy-scyllo-inosamine:NAD+ oxidoreductase, rxn15846; EC 1.1.1.-, 1.1.1.329; dG'0 2.2 +/- 0.4 kcal/mol (eQuilibrator)
4. L-Glutamine + 2-Deoxy-3-keto-scyllo-inosamine <=> 2-Oxoglutaramate + 2-Deoxystreptamine
  L-glutamine:3-amino-2,3-dideoxy-scyllo-inosose aminotransferase, rxn15845; EC 2.6.1.-, 2.6.1.101
5. UDP-N-acetylglucosamine + 2-Deoxystreptamine <=> UDP + H+ + 2'-N-Acetylparomamine
  UDP-N-acetyl-D-glucosamine:2-deoxystreptamine N-acetyl-D-glucosaminyltransferase, rxn15848; EC 2.4.1.-, 2.4.1.283
6. H2O + 2'-N-Acetylparomamine => Acetate + H+ + Paromamine
  2'-N-acetylparomamine acetylhydrolase, rxn15849; EC 3.5.1.-, 3.5.1.112
7. O2 + H+ + Paromamine => H2O2 + 6'-Dehydro-6'-oxoparomamine
  paromamine:oxygen oxidoreductase, rxn15850; EC 1.1.3.-, 1.1.3.43
8. 2-Oxoglutarate + Neamine <=> L-Glutamate + 6'-Dehydro-6'-oxoparomamine
  glutamate--6'-oxoparomanine aminotransferase, rxn23419; EC 2.6.1.-, 2.6.1.93; dG'0 1.4 +/- 0.5 kcal/mol (eQuilibrator)
9. 2-Oxoglutarate + Neomycin C <=> L-Glutamate + 6'''-Deamino-6'''-dehydro-6'''-oxoneomycin C
  glutamate--6'-oxoneomycin C aminotransferase, rxn23443; EC 2.6.1.-, 2.6.1.95; dG'0 2.2 +/- 0.5 kcal/mol (eQuilibrator)
10. PRPP + Neamine <=> PPi + 5''-Phosphoribostamycin
  5-phospho-alpha-D-ribose 1-diphosphate:neamine phosphoribosyltransferase, rxn15852; EC 2.4.2.-, 2.4.2.49; dG'0 -3.7 +/- 0.6 kcal/mol (eQuilibrator)
11. H2O + 5''-Phosphoribostamycin => Phosphate + Vistamycin
  5''-phosphoribostamycin phosphohydrolase, rxn15853; EC 3.1.3.-, 3.1.3.88; dG'0 -6.5 +/- 0.3 kcal/mol (eQuilibrator)
12. UDP-N-acetylglucosamine + Vistamycin <=> UDP + H+ + 2'''-N-Acetyl-6'''-deamino-6'''-hydroxyneomycin C
  UDP-N-acetyl-D-glucosamine:ribostamycin N-acetyl-D-glucosaminyltransferase, rxn15854; EC 2.4.1.-, 2.4.1.285
13. H2O + 2'''-N-Acetyl-6'''-deamino-6'''-hydroxyneomycin C => Acetate + H+ + 6'''-Deamino-6'''-hydroxyneomycin C
  2'''-N-acetyl-6'''-deamino-6'''-hydroxyneomycin C acetylhydrolase, rxn15855; EC 3.5.1.-, 3.5.1.113
14. O2 + H+ + 6'''-Deamino-6'''-hydroxyneomycin C => H2O2 + 6'''-Deamino-6'''-dehydro-6'''-oxoneomycin C
  6'''-deamino-6'''-hydroxyneomycin C:oxygen oxidoreductase, rxn15856; EC 1.1.3.-, 1.1.3.44
15. Neomycin C <=> Neomycin B
  R08904, rxn15858; EC 5.1.3.-; dG'0 0.0 +/- 0.0 kcal/mol (eQuilibrator)
16. 2-Deoxy-scyllo-inosamine + NAD-P-OR-NOP <=> H+ + 2-Deoxy-3-keto-scyllo-inosamine + NADH-P-OR-NOP
  2-deoxy-scyllo-inosamine dehydrogenase, rxn23399; EC 1.1.1.-, 1.1.1.329
17. NADP + 2-Deoxy-scyllo-inosamine <=> NADPH + H+ + 2-Deoxy-3-keto-scyllo-inosamine
  2-deoxy-scyllo-inosamine dehydrogenase, rxn37181; EC 1.1.1.-; dG'0 2.2 +/- 0.4 kcal/mol (eQuilibrator)

Name of this MetaCyc pathway: superpathway of neomycin biosynthesis
Classes: Antibiotic Biosynthesis; Secondary Metabolite Biosynthesis
Contains: neomycin biosynthesis; paromamine biosynthesis I; ribostamycin biosynthesis